Text mining of the figure suggests these Homo sapiens genes: BAX, RHEB, MTOR

Caption: Pathogenesis of diabetic nephropathy. The hyperglycaemia state prompts the kidney to release VEGF and NO to expand afferent glomerular arterioles and AngII and ET-1 to contract efferent arterioles, which causes high blood pressure and leads to the occurrence of DN. TGF-β upregulation by Ang II promotes the process of glomerular fibrosis and aggravates DN. In hyperglycaemia, excessive ROS accumulate and open the mPTP, causing the intracellular Ca2+ concentration to increase, activating several apoptotic enzymes and inflammatory mediators and inducing glomerular podocyte damage. ROS can also activate the P38-MAPK pathway to increase the synthesis of TGF-β, which increases the level of ECM proliferation, promoting inflammation and fibrosis of the kidneys and ultimately leading to the occurrence of DN. High glucose can activate the AKT and Rheb pathways, inhibit the AMPK pathway, and promote the activation of mTOR to inhibit podocyte autophagy and promote the progression of DN
Paper: Flavonoids on diabetic nephropathy: advances and therapeutic opportunities. Qichao Hu, et al. Chin Med. 2021;16:74. PMC8349014, F1
Pathway figure: Flavonoids on diabetic nephropathy: advances and therapeutic opportunities
